Biomass and maintenance functions in an organism that the file does not name
Subsystem of OptFlux repository model iBP722, a genome-scale metabolic model of an organism that the file does not name. It holds 1 reaction and 11 genes.
The model file names no subsystems; reactions are grouped by the subsystem or pathway that their identifiers have in BiGG, VMH, KEGG or MetaCyc, so a group may be only a fragment of its pathway.

1. ATP phosphohydrolase (ATPM), EC 3.6.3.14, 3.6.1.8, 3.6.4.13
   H2O + ATP -> ADP + Orthophosphate  (cytosol)
   Genes: ((((Asuc_0024 or Asuc_2059) or (Asuc_0331 or Asuc_0333)) or Asuc_1152) or Asuc_0054) or ((((Asuc_0325 or Asuc_0327) or Asuc_0326) or Asuc_0329) or Asuc_0328)